Buildup of harmful lipids like di‐ and triacylglycerides (DAGs and TAGs) or fatty acids, like palmitate, causes a disturbance in energy metabolism, ultimately leading to the deterioration of axons
The Influence of Schwann Cell Metabolism and Dysfunction on Axon Maintenance. Rose Follis, et al. Glia. 2025 Jul 25;73(12). PMC12541898, F4

The buildup of harmful lipids like di‐ and triacylglycerides (DAGs and TAGs) or fatty acids, like palmitate, causes a disturbance in energy metabolism, ultimately leading to the deterioration of axons. DAGs and TAGs can activate protein kinase C (PKC), which phosphorylates and inhibits components of the insulin receptor signaling pathway, causing reduced glucose metabolism and, ultimately, axon degeneration. Certain lipids, such as palmitate, can suppress the production of NAD+, resulting in SARM1 activation, which results in axon degeneration

Text mining of the figure suggests these Homo sapiens genes: NAMPT
